A KEGG ortholog group

Pathways
* Viral replication (map03240)

Functional classification
* KEGG Orthology (KO) > Brite Hierarchies > Viral protein families > Viral proteins
* Viral proteins > dsDNA viruses > Human herpesvirus 6

Name of this ortholog: Roseolovirus major DNA-binding protein
KEGG ortholog K25253
Symbol: U41, DBP

References
* Dominguez G et al. Human herpesvirus 6B genome sequence: coding content and comparison with human herpesvirus 6A. J Virol 73:8040-52 (1999) doi:10.1128/JVI.73.10.8040-8052.1999
